Category: Proprotein convertase subtilisin/kexin family
Organism: Homo sapiens
Source: HGNC, mainclass

Members (9):
FURIN, MBTPS1, PCSK1, PCSK2, PCSK4, PCSK5, PCSK6, PCSK7, PCSK9